Pathway: lipoprotein biosynthesis (diacylglyceryl transfer)
Organism: Streptomyces griseus subsp. griseus (strain JCM 4626 / CBS 651.72 / NBRC 13350 / KCC S-0626 / ISP 5235)

Class: Protein modification

Member: Phosphatidylglycerol--prolipoprotein diacylglyceryl transferase, gene lgt (SGR_5474), UniProt B1W0P3, EC 2.5.1.145
  L-cysteinyl-[prolipoprotein] + a 1,2-diacyl-sn-glycero-3-phospho-(1'-sn-glycerol) = an S-1,2-diacyl-sn-glyceryl-L-cysteinyl-[prolipoprotein] + sn-glycerol 1-phosphate + H(+) [RHEA:56712]
  Location: Cell membrane; Multi-pass membrane protein
  Evidence for the pathway: by sequence model
